Analgesia
Key event 1428, AOP-Wiki

Level of organisation: Individual
Upstream events: hyperpolarisation, neuron; Inhibition of neurotransmitter vesicle release

Part of:
- Mu Opioid Receptor Agonism leading to Analgesia via K Channel Opening (AOP 233, as adverse outcome)
- Mu Opioid Receptor Agonism leading to Analgesia via Ca Channel Inhibition (AOP 234, as adverse outcome)